Complex: PRP19-CDC5L complex
Organism: Mus musculus
Complex Portal accession: CPX-5825
Also called: Prp19 complex; CDC5 complex; CDC5L complex; PRP19/CDC5L complex; NineTeen Complex; NTC complex; PRP19-CDC5L spliceosomal complex

Forms an integral part of the spliceosome and is required for activating pre-mRNA splicing by participating in the rearrangement of small nuclear ribonucleoprotein (snRNP) particles. May also play a role in the response to DNA damage (DDR).

Properties: Exhibits an elongated, asymmetric shape with a maximum dimension of approximately 20nm. Ctnnbl1/Cdc5l may form a heterotetramer within the complex consisting of one Ctnnbl1 dimer and one Cdc5l dimer.

Gene Ontology: pre-mRNA binding (GO:0036002); Prp19 complex (GO:0000974); mRNA splicing, via spliceosome (GO:0000398); spliceosomal complex (GO:0005681)

Components:
- Hspa8 (Heat shock cognate 71 kDa protein, UniProt P63017)
- Cdc5l (Cell division cycle 5-like protein, UniProt Q6A068)
- Plrg1 (Pleiotropic regulator 1, UniProt Q922V4)
- Prpf19 (Pre-mRNA-processing factor 19, UniProt Q99KP6), 4 copies
- Ctnnbl1 (Beta-catenin-like protein 1, UniProt Q9CWL8)
- Bcas2 (Pre-mRNA-splicing factor SPF27, UniProt Q9D287)
- Cwc15 (Spliceosome-associated protein CWC15 homolog, UniProt Q9JHS9)

Evidence: biological system reconstruction evidence based on inference from background scientific knowledge used in manual assertion (ECO:0005547)
References: PMID 20176811, PMID 23742842